Ligand: hepatocyte growth factor (HGF)
Organism: Homo sapiens

Receptors in cell-cell communication lists:
- MET (Hepatocyte growth factor receptor): listed by Kirouac 2010